Ethanol metabolism pathway
ALDH2 in Alcoholic Heart Diseases: Molecular Mechanism and Clinical Implications. Yingmei Zhang, et al. Pharmacol Ther. ;132(1):86-95. PMC3144032, F1

Ethanol metabolism pathway. Ethanol is metabolized into acetaldehyde through the cytosolic enzyme alcohol dehydrogenase (ADH), the microsomal enzyme cytochrome P450 2E1 (CYP2E1) and the peroxisomal enzyme catalase. The ADH enzyme reaction is the main ethanol metabolic pathway involving an intermediate carrier of electrons, namely nicotinamide adenine dinucleotide (NAD+), which is reduced by two electrons to form NADH. Acetaldehyde is metabolized mainly by aldehyde dehydrogenase 2 (ALDH2) in the mitochondria to acetate and NADH before being cleared into the systemic circulation.
